MNXR109318: cyclohexane-1,2-dione acylhydrolase (decyclizing)

Reaction: H(+) + 6-oxohexanoate = cyclohexan-1,2-dione + H2O
Mass and charge balanced.
Compounds:
- H(+) (MNXM1; mnx:PROTON), H, charge 1, SMILES [H+]
- 6-oxohexanoate (MNXM831; chebi:18322), C6H9O3, charge -1, SMILES O=CCCCCC(=O)[O-]
- cyclohexan-1,2-dione (MNXM3244; chebi:41674), C6H8O2, charge 0, SMILES O=C1CCCCC1=O
- H2O (WATER; mnx:WATER), H2O, charge 0, SMILES [H]O[H]
EC numbers: 3.7.1.11 (cyclohexane-1,2-dione hydrolase)

The same reaction in each source database:
- KEGG R05100 (cyclohexane-1,2-dione acylhydrolase (decyclizing)): Adipate semialdehyde <=> Cyclohexane-1,2-dione + H2O
- MetaCyc RXN-11050: cyclohexane-1,2-dione + H2O => 6-oxohexanoate + H+
- Rhea 26514: cyclohexan-1,2-dione + H2O = 6-oxohexanoate + H(+)
- ModelSEED rxn03456 (cyclohexane-1,2-dione acylhydrolase (decyclizing); R05100; cyclohexane-1,2-dione hydrolase): H+ + 6-Oxohexanoate = H2O + Cyclohexan-1,2-dione
